MNXR198856: 3-Methoxy-4-hydroxyphenylglycolaldehyde:NADP+ oxidoreductase

Reaction: vanillylmandelate (MNXM1371259) + 2 H(+) (MNXM1) + NADPH (MNXM738702) = NADP(+) (MNXM5) + 3-methoxy-4-hydroxyphenylglycolaldehyde (MNXM730543) + H2O (WATER)
Mass and charge balanced.
EC numbers: 1.2.1.5 (aldehyde dehydrogenase [NAD(P)(+)])

The same reaction in each source database:
- ModelSEED rxn03344 (3-Methoxy-4-hydroxyphenylglycolaldehyde:NADP+ oxidoreductase; R04892): H2O + NADP + 3-Methoxy-4-hydroxyphenylglycolaldehyde = NADPH + 2 H+ + Vanillylmandelic acid
